STE3 (SGD:S000001661)
Organism: Saccharomyces cerevisiae S288C
Type: Gene Ontology causal activity model

Annotated activities:
- STE3 has mating-type a-factor pheromone receptor activity [PMID 3006051]
- STE3 acts in pheromone response MAPK cascade [PMID 3006051]
- STE3 acts in cytogamy [PMID 17369365]
Other statements:
- STE3 (located in endoplasmic reticulum) [PMID 26928762]
- STE3 (located in plasma membrane) [PMID 3006051]